Automatic matches of the figure's words to Homo sapiens gene names (unchecked): TLR5, TLR4, TLR2, TLR3, BRF1

Caption: Riboclustering-mediated signaling pathways that regulate innate inflammatory modulators, including cytokines/chemokines. There are two dominant pathways that mediate the process. Toll-like receptors (TLRs) bind to specific ligands, get activated, and induce p38-mitogen-activated protein kinase (MAPK) pathway via nuclear factor (NF)-κB pathway signaling intermediates. On the other hand, the growth factor receptors activate phosphatidylinositol 3-kinase (PI3K), activating protein kinase B (PKB/AKT), which phosphorylates BRF and KSRP. Both pathways contribute to post-transcriptional regulation of cytokine/chemokine mRNAs. Upon phosphorylation by either of the above pathways, TTP gets inactivated and looses access from the 3′-UTRs of the mRNA transcripts, freeing them from SGs and allowing their translation, resulting in inflammation.
Paper: Post-transcriptional Regulation of Immunological Responses through Riboclustering. Koelina Ganguly, et al. Front Immunol. 2016;7:161. PMC4850162, Figure 2
Pathway figure: Riboclustering-mediated signaling pathways that regulate innate inflammatory modulators, including cytokines/chemokines
